An enzyme

Reaction:
* 1-(ergostan-3beta-yl) L-aspartate + H2O = ergosterol + L-aspartate

Reactions in KEGG:
* Ergosteryl-3beta-O-L-aspartate + H2O <=> Ergosterol + L-Aspartate (R13190)

Substrates:
* 1-(ergostan-3beta-yl) L-aspartate; H2O

Products:
* ergosterol; L-aspartate

Name of this enzyme: ergosteryl-3beta-O-L-aspartate hydrolase
EC 3.1.1.121
Class: Hydrolases > Acting on ester bonds > Carboxylic-ester hydrolases
Systematic name: ergosteryl-3beta-O-L-aspartate aminoacylesterase
Also called: ErdH

Comment:
* The enzyme has been detected in fungal species that belong to the Ascomycota and Basidiomycota phyla, and has been characterized from the fungus Aspergillus fumigatus.

Orthologs:
* ergosteryl-3beta-O-L-aspartate hydrolase (ERDH, K24279)

History:
* EC 3.1.1.121 created 2023

References:
* Yakobov N et al. RNA-dependent sterol aspartylation in fungi. Proc Natl Acad Sci U S A 117:14948-14957 (2020) PMID:32541034
